CYP8B1 (Homo sapiens): relations recorded in Comparative Toxicogenomics Database
Pathway Commons computed the links between genes from records about chemicals. Many just mean that two genes share a chemical or a treatment in the cited papers.

CYP8B1 has its expression controlled by CNR1 [PMID 23894352]; NR1I2 [PMID 21127053].
CYP8B1 has its state changed by CXCL8 [PMID 25435355, 28238931]; HSPA1A [PMID 25435355, 31730894].
CYP8B1 is affected by 1-naphthyl isothiocyanate [PMID 27344345]; 17beta-estradiol [PMID 20106945]; 2,3,7,8-tetrachlorodibenzodioxine [PMID 20106945, 21724226, 21846477, 28213091, 28922406, 29452137]; 8-Br-cAMP [PMID 22079614]; Arsenic [PMID 25304211]; Augmentin [PMID 34767876]; DDE [PMID 28392238]; Heliotrine [PMID 26100227]; N,N-diethyl-m-toluamide [PMID 27091632]; O-methyleugenol [PMID 32234424]; Senkirkine [PMID 26100227]; aflatoxin B1 [PMID 19770486, 20106945, 22100608, 27153756]; atazanavir sulfate [PMID 33819548]; atrazine [PMID 18585445, 22378314]; benzo[a]pyrene [PMID 19770486, 20064835, 22228805, 25435355, 26238291, 27901495 and 2 more]; beta-hexachlorocyclohexane [PMID 28392238]; birabresib [PMID 35486664]; chenodeoxycholic acid [PMID 25055961, 25582706, 33819548]; chlorpromazine [PMID 27344345]; cholic acid [PMID 17521389, 25055961, 25582706]; clavulanic acid [PMID 34767876]; cyclosporin A [PMID 19770486, 20106945, 24973091, 25562108, 26198044, 27344345 and 2 more]; deoxycholic acid [PMID 21914718, 25055961, 25582706, 33819548]; endosulfan [PMID 26615145, 29391264]; fipronil [PMID 27091632].
CYP8B1 is affected by glycochenodeoxycholic acid [PMID 33819548]; glycocholic acid [PMID 33819548]; glycodeoxycholic acid [PMID 33819548]; guggulsterone [PMID 35523117]; malathion [PMID 34516295]; nefazodone [PMID 33819548]; obeticholic acid [PMID 27939613]; paracetamol [PMID 18544908, 29067470, 29246445, 33819548]; perfluorononanoic acid [PMID 29112762, 32588087]; phenobarbital [PMID 19084549, 19482888]; propiconazole [PMID 36291160]; pyrrolizidine alkaloid [PMID 26100227]; quercetin [PMID 21632981]; rifampicin [PMID 21127053]; ritonavir [PMID 26626330]; senecionine [PMID 26100227]; sodium arsenite [PMID 29301061]; sulforaphane [PMID 34767876]; tartrazine [PMID 33819548]; tebuconazole [PMID 36291160]; urethane [PMID 28818685]; valproic acid [PMID 29154799, 29501571].